MNXR129363: L-amino-acid oxidase

Reaction: 2-Oxoglutarate-gamma-ethyl ester (MNXM166001) + NH4(+) (MNXM729302) + H2O2 (MNXM732620) = L-Glutamic acid-gamma-ethyl ester (MNXM168126) + O2 (MNXM735438) + H2O (WATER)
Not balanced or not checked.
Compounds:
- 2-Oxoglutarate-gamma-ethyl ester (MNXM166001; sabiorkM:24824)
- NH4(+) (MNXM729302; chebi:28938), H4N, charge 1, SMILES [H][N+]([H])([H])[H]
- H2O2 (MNXM732620; chebi:16240), H2O2, charge 0, SMILES [H]OO[H]
- L-Glutamic acid-gamma-ethyl ester (MNXM168126; sabiorkM:24802), C7H13NO4, charge 0, SMILES CCOC(=O)CCC(N)C(=O)O
- O2 (MNXM735438; chebi:15379), O2, charge 0, SMILES O=O
- H2O (WATER; mnx:WATER), H2O, charge 0, SMILES [H]O[H]
EC numbers: 1.4.3.2 (L-amino-acid oxidase)

The same reaction in each source database:
- SABIO-RK 10018: H2O + O2 + L-Glutamic acid-gamma-ethyl ester = NH3 + H2O2 + 2-Oxoglutarate-gamma-ethyl ester
